Pathway figure: Carotenoid Content and Root Color of Cultivated Carrot: A Candidate-Gene Association Study Using an Original Broad Unstructured Population
Paper: Carotenoid Content and Root Color of Cultivated Carrot: A Candidate-Gene Association Study Using an Original Broad Unstructured Population. Matthieu Jourdan, et al. PLoS One. 2015;10(1):e0116674. PMC4304819, Figure 1
Text mining of the figure suggests these Homo sapiens genes: SLC26A4, GGPS1

Caption: IPP: isopentenyl diphosphate, DMAP: Dimethylallyl-diphosphate, IPI: Isopentenyl pyrophosphate isomerase, GGPS: Geranylgeranyl pyrophosphate synthase, PSY: Phytoene synthase, PDS: Phytoene desaturase, PTOX: Plastid terminal oxidase, CRTISO: Carotene isomerase, ZDS: ζ-carotene isomerase, LCYE: ε-lycopene cyclase, LCYB: β-lycopene cyclase, CHXB: β-carotene hydroxylase, CHXE: ε-carotene hydroxylase, ZEP: zeaxanthin epoxydase, VDE: violaxanthin de-epoxydase, NXS: Neoxanthin synthase, NCED: nine-cis-epoxycarotenoid dioxygenase, ABA: abscisic acid. Adapted from [] and [].
